# KDM5D (lysine demethylase 5D)

Organism: Homo sapiens
Source: CollecTRI2
Regulator class: DNA-binding transcription factor
Content: signed links from curated resources and from text mining of abstracts (ExTRI2); counts in brackets are statements of an increase or a decrease

Activated targets (4):
- TP53 (tumor protein p53): ExTRI2; PMID 30864186
- UBR5 (ubiquitin protein ligase E3 component n-recognin 5): ExTRI2; PMID 16301625
- CDKN1A (cyclin dependent kinase inhibitor 1A): ExTRI2; PMID 30864186
- MAZ (MYC associated zinc finger protein): ExTRI2 (2 up, 0 down); PMID 36890610

Repressed targets (11):
- AMOT (angiomotin): ExTRI2; PMID 38222317
- E2F1 (E2F transcription factor 1): ExTRI2 (0 up, 2 down); PMID 34688635
- FKBP4 (FKBP prolyl isomerase 4): ExTRI2 (1 up, 1 down); PMID 34688635
- MARS2 (methionyl-tRNA synthetase 2, mitochondrial): ExTRI2 (0 up, 2 down); PMID 34273914
- MMP1 (matrix metallopeptidase 1): ExTRI2; PMID 26747897
- MMP2 (matrix metallopeptidase 2): ExTRI2; PMID 26747897
- MMP3 (matrix metallopeptidase 3): ExTRI2; PMID 26747897
- MMP7 (matrix metallopeptidase 7): ExTRI2; PMID 26747897
- MYBL2 (MYB proto-oncogene like 2): ExTRI2; PMID 36087093
- SNAI2 (snail family transcriptional repressor 2): ExTRI2; PMID 26747897
- ZEB1 (zinc finger E-box binding homeobox 1): ExTRI2; PMID 30864186

Targets with no sign in the literature, given a negative sign by the database's default rules (4):
- AURKB (aurora kinase B): ExTRI2; PMID 36982384
- CUL4A (cullin 4A): ExTRI2; PMID 30864186
- EN2 (engrailed homeobox 2): ExTRI2; PMID 17320162
- KDM5C (lysine demethylase 5C): ExTRI2; PMID 31560558
